A biochemical reaction

Equation
alpha-D-Glucose 6-phosphate + H2O <=> alpha-D-Glucose + Orthophosphate

Compounds
H2O (C00001, H2O)
Orthophosphate (C00009, H3PO4)
alpha-D-Glucose (C00267, C6H12O6)
alpha-D-Glucose 6-phosphate (C00668, C6H13O9P)

Substrate-product pairs
alpha-D-Glucose / alpha-D-Glucose 6-phosphate (RC00017)

Pathways
Glycolysis / Gluconeogenesis (map00010)
Galactose metabolism (map00052)
Metabolic pathways (map01100)

The reaction described above: alpha-D-glucose 6-phosphate phosphohydrolase
KEGG reaction R01788

Enzymes
glucose-6-phosphatase (EC 3.1.3.9)

Orthologs
glucose-6-phosphatase (G6PC, K01084): human G6PC1, G6PC2, G6PC3

Cross-references
RHEA: 44907
